Organism: Homo sapiens

Receptors in cell-cell communication lists:
- KLRK1 (NKG2-D type II integral membrane protein): listed by LRdb; PMID 24223577

Ligand: HLAE